Caption: Putative (A) chemokine signaling pathway, (B) platelet activation pathway, (C) T cell receptor signaling pathway, and (D) leukocyte transendothelial migration pathway were constructed based on KEGG mapping. Red squares indicate proteins identified as differentially expressed miRNAs; white circles indicate miRNAs not identified as differentially expressed in our study.
Paper: Exosomes Derived From Heat Stroke Cases Carry miRNAs Associated With Inflammation and Coagulation Cascade. Yue Li, et al. Front Immunol. 2021;12:624753. PMC8259592, F7
Pathway figure: Exosomes Derived From Heat Stroke Cases Carry miRNAs Associated With Inflammation and Coagulation Cascade
